Text mining of the figure suggests these Homo sapiens genes: RASA1

Caption: (A) Schematic representation of: (1) MEP pathway and derived products, with the position of enzymes (DXS, DXR) and inhibitor (FSM, NFZ) targets; (2) Hsp70-dependent pathways for misfolded and aggregated forms of DXS to be degraded (via ClpC1 and the Clp protease) or, alternatively, reactivated (via ClpB3); and (3) proposed mechanism by which interference with PGE (e.g. with LIN) impacts the activity of the Clp protease complex, based on the production of the plastome-encoded ClpP1 subunit. Red arrow represents the stress-induced refolding pathway. Dashed arrows represent multiple steps. GAP, glyceraldehyde 3-phosphate; DXP, deoxyxylulose 5-phosphate. See text for other acronyms. (B) Quantification of the inhibitor resistance phenotype estimated from chlorophyll levels in the absence (100%) or presence of inhibitors. (C) Representative images of Arabidopsis WT (Columbia) seedlings germinated and grown for 10 days under LD in the presence of the indicated concentrations of inhibitors.
Paper: Interference with plastome gene expression and Clp protease activity in Arabidopsis triggers a chloroplast unfolded protein response to restore protein homeostasis. Ernesto Llamas, et al. PLoS Genet. 2017 Sep;13(9):e1007022. PMC5627961, Fig 1
Pathway figure: Interference with plastome gene expression and Clp protease activity in Arabidopsis triggers a chloroplast unfolded protein response to restore protein homeostasis
